MNXR126336: reaction in the MetaNetX namespace

Reaction: D-allulose 6-phosphate = keto-D-fructose 6-phosphate
Mass and charge balanced.
EC numbers: 5.1.3

The same reaction in each source database:
- Rhea 28426: D-allulose 6-phosphate = keto-D-fructose 6-phosphate
- SABIO-RK 11125: D-Psicose 6-phosphate = D-Fructose 6-phosphate
